CAZyme families that share one substrate:

GH122 (EC 3.2.1.20)
GH126 (EC 3.2.1.1)
GH13 (EC 2.4.1.-)
GH13 (EC 2.4.1.-)
GH13 (EC 2.4.1.-)
GH13 (EC 2.4.1.-)
GH13 (EC 2.4.1.-)
GH13 (EC 2.4.1.-)
GH13 (EC 2.4.1.161)
GH13 (EC 2.4.1.18)
GH13 (EC 2.4.1.19)
GH13 (EC 2.4.1.25)
GH13 (EC 3.2.1.1)
GH13 (EC 3.2.1.20)
GH13 (EC 3.2.1.3)
GH13 (EC 3.2.1.41)
GH13 (EC 3.2.1.70)
GH13 (EC 5.4.99.15)
GH14 (EC 3.2.1.2)
GH15 (EC 3.2.1.205)
GH15 (EC 3.2.1.3)
GH15 (EC 3.2.1.70)
GH31 (EC 2.4.1.24)
GH49 (EC 3.2.1.-)
GH49 (EC 3.2.1.11)
GH49 (EC 3.2.1.57)
GH49 (EC 3.2.1.95)
GH57 (EC 3.2.1.41)
GH57 (EC 3.2.1.54)
GH63 (EC 3.2.1.20)
GH63 (EC 3.2.1.84)
GH65 (EC 2.4.1.-)
GH65 (EC 2.4.1.216)
GH65 (EC 2.4.1.230)
GH65 (EC 2.4.1.279)
GH65 (EC 2.4.1.332)
GH65 (EC 2.4.1.334)
GH65 (EC 2.4.1.64)
GH65 (EC 2.4.1.8)
GH65 (EC 3.2.1.107)
GH65 (EC 3.2.1.28)
GH65 (EC 3.2.1.216)
GH65 (EC 3.2.1.115)
GH66 (EC 2.4.1.248)
GH66 (EC 3.2.1.11)
GH70 (EC 2.4.1.-)
GH70 (EC 2.4.1.-)
GH70 (EC 2.4.1.-)
GH70 (EC 2.4.1.-)
GH70 (EC 2.4.1.-)
GH70 (EC 2.4.1.140)
GH70 (EC 2.4.1.5)
GH71 (EC 3.2.1.59)
GH76 (EC 3.2.1.20)
GH87 (EC 3.2.1.59)
GH87 (EC 3.2.1.61)
GH97 (EC 3.2.1.20)
GH97 (EC 3.2.1.22)
GH97 (EC 3.2.1.3)
GH97 (EC 3.2.1.70)
CBM48
GH133 (EC 3.2.1.33)
GH13 (EC 3.2.1.-)
GH13 (EC 3.2.1.33)
AA13 (EC 1.14.99.55)
CBM20
CBM21
CBM25
CBM26
CBM34
CBM45
CBM53
CBM58
CBM68
CBM69
CBM74
CBM82
CBM83
CBM98
GH119 (EC 3.2.1.1)
GH13 (EC 2.4.99.16)
GH13 (EC 3.2.1.-)
GH13 (EC 3.2.1.10)
GH13 (EC 3.2.1.116)
GH13 (EC 3.2.1.133)
GH13 (EC 3.2.1.135)
GH13 (EC 3.2.1.141)
GH13 (EC 3.2.1.54)
GH13 (EC 3.2.1.60)
GH13 (EC 3.2.1.68)
GH13 (EC 3.2.1.98)
GH13 (EC 5.4.99.16)
GH176 (EC 3.2.1.68)
GH27 (EC 3.2.1.94)
GH31 (EC 2.4.1.161)
GH31 (EC 3.2.1.20)
GH31 (EC 3.2.1.84)
GH31 (EC 4.2.2.13)
GH4 (EC 3.2.1.20)
GH57 (EC 2.4.1.25)
GH57 (EC 3.2.1.1)
GH77 (EC 2.4.1.25)
GH13 (EC 3.2.1.-)
GH13 (EC 3.2.1.-)
GH31 (EC 2.4.1.387)
GH31 (EC 3.2.1.10)
GH31 (EC 3.2.1.11)
GH31 (EC 3.2.1.204)
GH57 (EC 3.2.1.133)

Name of this entry: CAZyme families acting on alpha-glucan.